The H+- or Na+-translocating F-type, V-type and A-type ATPase (F-ATPase) Superfamily (TC 3.A.2)
============================================================

Transporter Classification Database family. Class 3: Primary Active Transporters; subclass 3.A: P-P-bond-hydrolysis-driven transporters.

F-type ATPases are found in eukaryotic mitochondria and chloroplasts as well as in bacteria. V-type ATPases are found in vacuoles of eukaryotes and in bacteria. A-type ATPases are found in archaea. All such systems are multisubunit complexes with at least 3 dissimilar subunits embedded as a complex in the membrane (F0, a:b:c = 1:2:~12) and (usually) at least 5 dissimilar subunits attached to F0 (F1, α:β:γ:δ:ε = 3:3:1:1:1 for F-type ATPases). The eukaryotic proteins are more complicated than the bacterial enzyme complexes. The a, b, δ and F1 hexamer (α3β3) comprise the stator. The rotor (which consists of the c, ε and γ subunits) is believed to rotate relative to the stator in response to either ATP hydrolysis by F1 or proton transport through F0. H+ transport and ATP synthesis may therefore be coupled mechanically. The F1 portion of the bovine mitochondrial F-type ATPase has been solved to 2.8 Å resolution. Cross-linking studies suggest that the H+ channel consists of a and c subunits where the external aqueous access channel is located to the inside of the a-subunit 4-helix bundle (Schwem and Fillingame, 2006). Minimal requirements for proton translocation by the ATP synthase include a positive charge in subunit a and a weak interface between subunit a and oligomeric subunit c (Ishmukhametov et al., 2007). These enzymes can pump H+ or Na+. A Na+ A-type ATPase from Pyrococcus furiosus has been described (Pisa et al., 2007b). ATP binding to the ε-subunit plays a regulatory role; ATP binding may stabilize the ATPase-active form by fixing the ε-subunit into the folded conformation (Kato et al., 2007). Mechanisms of coupling H+ movement to ATP synthesis, based on structural data for the a and c subunits, have been proposed (Allegretti et al. 2015). The asymmetric features of the a subunit make it the master regulator determining which of the two functions, ATP production or ATP dissipation, will be performed (Nesci et al. 2015). The structure of the a subunit (5ARA) reveals an unusual two transmembrane α-helices at a 70° angle to the plane of the membrane (Tsirigos et al. 2017). The 3.6 Å structure of the yeast Fo domain has been solved by cryoEM, revealing how the protons travel through the complex, how the complex dimerizes, and how the dimers bend the membrane to produce cristae (Guo et al. 2017). The crystal structure of the S. cerevisiae c-subunit ring with bound oligomycin revealed the inhibitor docked on the outer face of the proton-binding sites, deep in the transmembrane region (Zhou and Faraldo-Gómez 2018). A torque-coupled thermodynamic model of the F--ATPase has been proposed (Ai et al. 2017). Electron cryoEM structures of mitochondrial, chloroplast, and bacterial ATP synthases have revealed the architecture of the FO region, helping to explain the mechanisms of proton translocation, dimerization of the enzyme in mitochondria, and cristae formation. These structures also show that ATP synthases exist in different conformational states, illustrating the flexibility and dynamics of these complexex (Guo and Rubinstein 2018). Zancani et al. 2020 compared the structural and functional properties of F-ATP synthases in plant mitochondria with those of yeast and mammals.

All eukaryotic F-type ATPases pump 3-4 H+ out of mitochondria, or into thylakoids of chloroplasts, per ATP hydrolyzed. ATP-driven stepwise rotation of FoF1-ATP synthase has been defined (Ueno et al. 2005). Bacterial F-type ATPases pump 3-4 H+ and/or Na+ (depending on the system) out of the cell per ATP hydrolyzed. These enzymes also operate in the opposite direction, synthesizing ATP when protons or Na+ flow through the 'ATP synthase' down the proton electrochemical gradient (the 'proton motive force' or pmf) (Ferguson et al., 2006). V-type ATPases may pump 2-3 H+ per ATP hydrolyzed, and these enzymes cannot catalyze pmf-driven ATP synthesis. It has been proposed that this difference between F-type and V-type ATPases is due to a 'proton slip' that results from an altered structure in the membrane sector of V-type ATPases (Perzov et al., 2001). This probably results from duplication (intragenic and/or intergenic) of the proteolipid (c) subunit. Several intact F-type ATPase complexes have been purified from different fungal species and analyzed for their properties and subunit comopositions after solubilization with various detergents (Liu et al. 2015). Purified mitochondrial F-ATP synthase forms a Ca2+-dependent high-conductance channel matching the mitochondrial permeability transition pore (Urbani et al. 2019). However, the ATP synthase may not be required for formation of the mitochondrial permeability transition pore (Walker et al. 2020). pH-dependent 11 degrees F1FO ATP synthase sub-steps reveal aspects of the FO torque generating mechanism (Yanagisawa and Frasch 2021). ATP synthases found in the thylakoid membranes of photosynthetic organisms have some unique features not present in bacterial and mitochondrial systems. Among these is a larger-than-average transmembrane rotor ring and a redox-regulated switch capable of inhibiting ATP hydrolysis activity in the dark by uniquely adapted rotor subunit modifications. Cheuk and Meier 2021 and Kühlbrandt 2019 have reviewed the structures and mechanisms of ATP synthases involved in photosynthesis and ox phos, respectively. Additionally, Zubareva et al. 2020 have reviewed the diversities, similarities and differences of these enzymes.

The structure of the membrane integral rotor ring of the proton translocating F(1)F(0)-ATPase synthase from spinach chloroplasts was determined to 3.8 Å resolution by X-ray crystallography (Vollmar et al., 2009). The rotor ring consists of 14 identical protomers which are symmetrically arranged around a central pore, but rings having any where from 8 protomers to 15 protomers have been reported (Watt et al., 2010). Comparisons to the c(11)-rotor ring of the sodium translocating ATPase from Ilyobacter tartaricus showed that the conserved carboxylates involved in proton or sodium transport, respectively, are 10.6-10.8 Å apart in both c-ring rotors. This finding suggests that both ATPases have the same gear distance despite their different stoichiometries. The putative proton binding site at the conserved carboxylate E61 in the chloroplast ATP synthase differs from the sodium binding site in Ilyobacter. Residues adjacent to the conserved carboxylate show increased hydrophobicity and reduced hydrogen bonding. The crystal structure reflects the protonated form of the chloroplast c-ring rotor. Vollmar et al., 2009 proposed that upon deprotonation, the conformation of E61 is changed to another rotamer and becomes fully exposed to the periphery of the ring. Reprotonation of E61 by a conserved arginine in the adjacent a subunit returns the carboxylate to its initial conformation. The structure of the c-ring has been examined in different lipid bilayers (Kang et al. 2018). F-type ATPases can be inhibited by ADP (Lapashina and Feniouk 2018). Amino acids in the FO sector that influence H+ translocation have been identified (Trombetti et al. 2019). Substrate-induced tuning of the H+/ATP coupling ratio during catalysis might represent a key to the establishment of energy homeostasis (Turina 2022). The use of OXPHOS-targeting drugs in oncology has been reviewed (Kalyanaraman et al. 2023). SQ31f is a potent non-tuberculous mycobacterial antibiotic that specifically targets the mycobacterial F-ATP synthase (Ragunathan et al. 2025).

Phylogenetic clustering of the integral membrane constituents of F-type ATPases generally corresponds to the phylogenies of the organisms of origin, and consequently the systems in different organisms are probably orthologues. The a subunit of F0 (one copy per complex) spans the membrane five or six times. The b subunits (2 copies per complex; heterodimeric in plant chloroplasts and blue green (cyano)bacteria) span the membrane once; and the c subunits (called DCCD-binding lipoproteins; reportedly 10, 11, 12, or 14 copies per complex depending on the system) span the membrane two times. Some F-type ATPases such as the Na+-translocating ATPase of Acetobacterium woodii probably contains 3 dissimilar but homologous c-subunit proteolipids of 8 and 18 kDa. The V-type ATPase of S. cerevisiae also has 3 dissimilar c-subunits as mentioned in the next paragraph. While c-subunits in the E. coli F-ATPase have 2 TMSs (one acive site asp per subunit and 12 copies per complex), V-type ATPases have 4 TMSs (one active site glu per subunit and 6 copies per complex), and an archaeal A-ATPase has 6 TMSs (2 active site Glu(s) per subunit and 4 subunits per complex). Marshansky 2022 reviewed the historical analysis of the discovery and study of transmembrane rotary ion-translocating ATPase nano-motors functioning in bacteria, eukaryotic cells and mitochondria of animals. The complex V ATPase consists of 16 subunits encoded by both mitochondrial DNA and nuclear DNA. On MT-ATP6, MT-ATP8, ATPAF2, TMEM70 and ATP5E gene of mitochondrial DNA, many mutations associated with Complex V deficiency have been identified. Li and Yang 2013 described the pathology, clinical features, diagnosis, treatment and molecular genetics of Complex V deficiency. Atp8 is present in the Mytilidae, and the mitochondrial genes may contribute to the adaptation of Mytilidae to different environments (Zhao et al. 2022).

The α, β and c-subunits of F-type ATPases are homologues to the B, A and c- (or K-) subunits of V-type and A-type ATPases, respectively. Other subunits in these protein complexes are probably homologous to each other, but this fact cannot always be demonstrated by statistical analyses of the sequences. Thus, for the A-type ATPase of Methanosarcina mazei, the V-type ATPase of yeast, and the F-type ATPase of E. coli, respectively, the following subunit equivalences have been suggested: A = Vma1 (A) = β; B = Vma2 (B) = α; C = Vma6 (d) = no E. coli F-type ATPase equivalent; Vma8 (D) = γ; Vma4 (E) = δ; F = Vma7 (F) = ε; I = Vphl/stvl = a+b ?, and K = Vma3 (c) = c. Additionally, the yeast V-type ATPase has 3 dissimilar c-subunits: Vma3(c), Vmal1(c') and Vma6(c''), and three subunits, Vma13(H), Vma5(c) and Vma10(G) which are not found in either the A- or F-type ATPases. All of the yeast vacuolar ATPase subunits have an equivalent subunit in the V-type ATPases of clathrin-coated vesicles of higher eukaryotes. A Na+-transporting A1AO-ATP synthase with a V-type c subunit has been demonstrated in a mesophilic bacterium, Eubacterium limosum (Litty and Müller 2020).

Eukaryotic V-type ATPases acidify Golgi-derived vesicles, clathrin-coated vesicles, synaptic vesicles, liposomes, and plant vacuoles and function in protein trafficking, receptor-mediated endocytosis, neurotransmitter release, pH regulation, waste management, pro-hormone processing, protein degradation, etc (Kane, 2006). They also function in the entry of various pathogenic agents, including many envelope viruses, like influenza virus, and toxins, like anthrax toxin. Plasma membrane V-ATPases function in renal pH homeostasis, bone resorption and sperm maturation, and various disease processes, including renal tubular acidosis, osteopetrosis, and tumor metastasis (Toei et al., 2010). There are 13 subunits, 8 (A-H) in V1 and 5 (a, c, c', c'', d and e). The c-subunits are arranged in a ring with the a-subunit on the outside of the ring. The proton channel may be at the a/c interface, and c rotates relative to a when ATP is hydrolyzed and H+ is translocated. Rotation of V-type ATPases has been demonstrated (Imamura et al., 2003). Two important mechanisms of regulating V-ATPase activity in vivo are reversible dissociation of the V1 and V0 domains and changes in coupling efficiency of proton transport and ATP hydrolysis (Cipriano et al. 2008). V-type ATPase proteolipids can form symmetrical 6-membered rings as is true for gap junction sheets from Nephrops norvegicus which are formed by a protein identical to the 4 TMS V-ATPase c-subunit. A 14th subunit, Ac45, associated with V0, is found in some mammalian tissues. The crystal structure of the central axis DF complex of a prokaryotic V-ATPase has been solved (Saijo et al., 2011). A 2.7-A cryo-EM structure of the yeast Vo proton channel revealed the location of ordered water molecules along the proton path, details of specific protein-lipid interactions, and the architecture of the membrane scaffold protein (Roh et al. 2020) and a state of Vo shows the c-ring rotated by ~14 degrees . Two rotary states are in thermal equilibrium and depict how the protonation state of essential glutamic acid residues couples water-mediated proton transfer with c-ring rotation. Resuts rationalize a mechanism for inhibition of passive proton transport as observed for free Vo that is generated as a result of V-ATPase regulation by reversible disassembly in vivo (Roh et al. 2020). High glucose disrupts the autophagy lysosomal pathway in gingival epithelial cells via the ATP6V0 C subunit (Huang et al. 2020).

By altering the pH of intracellular compartments, V-ATPases dictate enzyme activities, govern the dissociation of ligands from receptors and promote the coupled transport of substrates across membranes. In tissues where V-ATPases are expressed at the plasma membrane, they can serve to acidify the extracellular microenvironment. Additional roles that seem independent of H+ translocation include fusogenicity, cytoskeletal tethering and metabolic sensing (Maxson and Grinstein 2014). CryoEM studies have revealed conformational heterogeneity and characteristic TMSs that are highly tilted with respect to the membrane (Mazhab-Jafari and Rubinstein 2016). An oscillating electric (AC) field has been used to measure the biochemical activity of a rotary enzyme such as a vacuolar proton-ATPase (V-ATPase), specificallly to directly measure its mean rate of rotation in its native membrane environment (Ferencz et al. 2017). Cryo-EM structures of the intact V-ATPase from bovine brain have been solved with all the subunits including the subunit H, which is essential for ATPase activity. Two type-I transmembrane proteins, Ac45 and (pro)renin receptor, along with subunit c', constitute the core of the c-ring (Wang et al. 2020). Three different conformations of A/B heterodimers suggest a mechanism for ATP hydrolysis that triggers a rotation of subunits DF, inducing spinning of subunit d with respect to the entire c-ring. Many lipid molecules are in the Vo domain to mediate the interactions between subunits c, c', (pro)renin receptor, and Ac45 (Wang et al. 2020). The involvement of V-ATPases in cell physiology and disease has been reviewed (Eaton et al. 2021). Insecticidal 4-propargyloxybenzenesulfonamide is a V-ATPase inhibitor (Zhao et al. 2025).

V-ATPase is a ~1 MDa membrane protein complex that functions in the acidification of endosomal/lysosomal compartments and hence in transport, recycling and degradative pathways. The complex, assembled from up to 30 individual polypeptides, operates as a molecular motor with rotary mechanics. Structural inferences about the eukaryotic V-ATPase and its subunits have been made by comparison to the structures of bacterial homologues. However, cryo-EM has revealed more about the catalytic mechanism of this proton pump and how its activity might be regulated in response to cellular signals (Harrison and Muench 2018). V-ATPase inhibitors, concanamycin and indole pentadiene, insert into lipid membranes and can inhibit the enzyme from a membrane location (Páli et al. 2004).

In mammalian cells, most of the V-ATPase subunits exist in multiple isoforms which are often expressed in a tissue specific manner. Isoforms of one of the V(0) subunits (subunit a) have been shown to possess information that targets the V-ATPase to distinct cellular destinations. Mutations in isoforms of subunit a lead to the human diseases osteopetrosis and renal tubular acidosis. The Vesicular proton pump (V-ATPase) in nerve terminals following exocytosis continues to pump, promoting neurotransmitter uptake via endocytosis (Tabares and Betz, 2010). A number of mechanisms are employed to regulate V-ATPase activity in vivo, including reversible dissociation of the V(1) and V(0) domains, control of the tightness of coupling of proton transport and ATP hydrolysis, and selective targeting of V-ATPases to distinct cellular membranes. Isoforms of subunit a are involved in regulation both via the control of coupling and via selective targeting (Toei et al., 2010).

The V-ATPase ring contains three different subunits, c, c' and c'' and is therefore probably asymmetric if two or all three are present. In the yeast vacuolar ATPase, C (VMA3p) and C' (VMA11p) are 4 TMS proteins with N- and C-termini in the vacuolar lumen, but C'' (VMA16p) is a 5 TMS protein with N-terminus in the cytosol and the C-terminus in the lumen (Flannery et al., 2004). Althought TMHMM predicts 7TMSs for the a subunit (P32563) of the yeast (S. cerevisiae) V-type ATPase, Wang et al (2008) provide evidence for an eight transmembrane helix model in which the C-terminus is located on the cytoplasmic side of the membrane. By angular reconstitution from electron microscopic images, a 21 Å resolution structure shows an asymmetric protein ring with two small openings on the lumenal side and one large opening on the cytoplasmic side. The central hole on the lumenal side is covered by a globular protein while the cytoplasmic opening is covered by two elongated proteins (Wilkens and Forgac, 2001). Evolution of the hexameric transmembrane ring of the eukaryotic V-ATPase proton pump has been investigated (Finnigan et al., 2012).

Vacuolar H+-ATPases (V-ATPases) are large, multisubunit proton pumps that acidify the lumen of organelles in virtually every eukaryotic cell, and in specialized acid-secreting animal cells, the enzyme pumps protons into the extracellular space. In higher organisms, most of the subunits are expressed as multiple isoforms, with some enriched in specific compartments or tissues and others expressed ubiquitously. In mammals, subunit a is expressed as four isoforms (a1-4) that target the enzyme to distinct biological membranes. Mutations in a isoforms are known to give rise to tissue-specific diseases (Oot et al. 2021). Exogenous expression of the a4 subunit in HEK293F cells permits assembly of a functional V-ATPase by incorporation of endogenous subunits. The ATPase activity of the preparation is >95% sensitive to concanamycin A, indicating that the lipid nanodisc-reconstituted enzyme is functionally coupled. Vacuolar V-type ATPases are crucial in several significant biological processes, including intracellular transport, endocytosis, autophagy and protein degradation. In insects such as the V-ATPase of Locusta migratoria, LmV-ATPase, is required for wing and cuticle development (Liu et al. 2025).

In the reversible coupled rotatory mechanism for ATP-hydrolysis driven H+ transport, the coupling scheme is now basically complete. During rotation of single molecules of F1, phosphate release drives the last 40° of the 120° step, and the 40° rotation accompanies reduction of the affinity for phosphate. Moreover, the affinity for ADP decreases with rotation, and thus, ADP release contributes part of energy for rotation (Adachi et al., 2007; Senior, 2007). Surprisingly, Uchihashi et al. (2011), using high speed atomic force microscopy, have shown that the F1 ATPase exhibits rotary catalysis in the absence of the rotor. Post-translational modifications modulate both the F0 and F1 proteins, affecting the ATPase activity in response to different stimuli (Nesci et al. 2017). The cryoEM structure of the ATP synthase from Mycobacterium smegmatis provides targets for treating tuberculosis (Montgomery et al. 2021). Contemporary views on unidirectional catalysis mediated by F-type ATPases have been summarized (Zharova et al. 2023).

Mycobacteria, such as Mycobacterium tuberculosis, depend on the activity of ATP synthase for growth. The diarylquinoline bedaquiline (BDQ), a mycobacterial ATP synthase inhibitor, is used for treatment of drug-resistant tuberculosis but suffers from off-target effects and is susceptible to resistance mutations. Courbon et al. 2023 used cryoEM and biochemical assays to study the interaction of Mycobacterium smegmatis ATP synthase with the second generation diarylquinoline TBAJ-876 and the squaramide inhibitor SQ31f. The aryl groups of TBAJ-876 improve binding compared with BDQ, while SQ31f, which blocks ATP synthesis ~10 times more potently than ATP hydrolysis, binds a previously unknown site in the enzyme's proton-conducting channel. BDQ, TBAJ-876, and SQ31f all induce similar conformational changes in ATP synthase, suggesting that the resulting conformation is particularly suited for drug binding, and high concentrations of the diarylquinolines uncouple the transmembrane proton motive force while for SQ31f they do not, which may explain why high concentrations of diarylquinolines, but not SQ31f, have been reported to kill mycobacteria (Courbon et al. 2023).

The rotary proton- and sodium-translocating ATPases are reversible molecular machines present in all cellular life forms that couple ion movement across membranes with ATP hydrolysis or synthesis. Sequence and structural comparisons of F- and V-type ATPases have revealed homology between their catalytic and membrane subunits, but not between the subunits of the central stalk that connects the catalytic and membrane components. It has been proposed that these ATPases originated from membrane protein translocases which evolved from RNA translocases (Mulkidjanian et al., 2007). The Na+-pumping ATP synthase of Acetobacterium woodii has an unusual feature: its membrane-embedded rotor is a hybrid made of F and V-like subunits in a stoichiometry of 9:1, apparently not variable with the growth conditions (Schmidt et al., 2009). The diversity of rotary ion-translocating ATPases from different organisms (F- V- and A-types) has been reviewed (Zubareva et al. 2020).

Bacterial operons for F(1)F(0)-ATP synthase typically include an uncI gene encodes a small hydrophobic protein. When Suzuki et al. (2007) expressed a hybrid F(1)F(0) (F(1) from thermophilic Bacillus PS3 and Na+-translocating F(0) from Propionigenium modestum) in E. coli cells, they found that uncI derived from P. modestum was indispensable to produce active enzyme; without uncI, c-subunits in F(1)F(0) existed as monomers but not as a functional c(11)-ring. A plasmid containing only uncI and the c-subunit gene produced c(11)-ring, but a plasmid containing only the c-subunit gene did not. Direct interaction of the UncI protein with c-subunits was demonstrated. Na+ induced dissociation of His-tagged UncI protein from the c(11)-ring but not from c-monomers. Thus, UncI is a chaperone-like protein that assists the c(11)-ring assembly from the c-monomers in the membrane (Suzuki et al., 2007). Ozaki et al., (2008) have confirmed these observations. The halotolerant cyanobacterium, Aphanothece halophytica, contains an Na+-dependent F1F0-ATP synthase with a potential role in salt-stress tolerance (Soontharapirakkul et al., 2011). Mutations of a-subunit residues (aE219, aH245, aN214, aQ252) in the inlet half-channel yielded stable structures. aH245 and aN214 were crucial for proton transport and directly facilitated H+ transfer. Substitutions with nonpolar amino acids disrupted the transfer chain, and water molecules or neighboring polar side chains could not replace them effectively. aE219 and aQ252 appeared not to be determinative for proton translocation, since an alternative pathway involving a chain of water molecules could compensate the ability of H+ transmembrane movement when they were substituted. Thus, mutations of conserved polar residues significantly affected hydration levels, leading to drastic changes in the occupancy and capacity of the structural water molecule clusters (W1-W3), up to their complete disappearance and consequently to the proton transfer chain disruption (Ivontsin et al. 2024).

The prokaryotic V-ATPase of Enterococcus hirae, closely related to the eukaryotic enzymes, provides a unique opportunity to study ion translocation by V-ATPases because it transports Na+ ions, which are easier to detect by x-ray crystallography and radioisotope experiments (Murata et al., 2008). The purified rotor ring (K-ring) of the E. hirae V-ATPase binds one Na+ ion per K-monomer with high affinity, which is competitively inhibited by Li+ or H+. The K-ring structure was determined at 2.8 A in the presence of Li+. Association and dissociation rates of the Na+ to and from the purified K-ring were extremely slow compared with the Na+ translocation rate estimated from the enzymatic activity, suggesting that interaction with the stator subunit (I-subunit) is essential for Na+ binding to and release from the K-ring.

Subunit a of the vacuolar H+-ATPases is an integral membrane 100kDa subunit, thought to contribute to and leave buried carboxyl groups on the proteolipid subunits (c, c' and c'') during proton translocation. Subunit a contains a large N-terminal cytoplasmic domain followed by a C-terminal domain containing eight transmembrane (TM) helices. TM7 contains a buried arginine residue (Arg-735) that is essential for proton transport and is located on a helical face that interacts with the proteolipid ring (Toei et al., 2011). Residues important for proton transport are located on the cytoplasmic half of TM7 and TM8 and the luminal half of TM3, TM4 and TM7. The cytoplasmic hemi-channel is located at the interface of TM7 and TM8 of subunit a and the proteolipid ring, whereas the luminal hemi-channel is located within subunit a at the interface of TM3, TM4 and TM7.

Rotary ATPases/synthases from Thermus thermophilus and Enterococcus hirae are maintained intact with membrane and soluble subunit interactions preserved in vacuum. Mass spectra reveal subunit stoichiometries and the identity of tightly bound lipids within the membrane rotors. Moreover, subcomplexes formed in solution and gas phases reveal the regulatory effects of nucleotide binding on both ATP hydrolysis and proton translocation. Consequently, specific lipid and nucleotide binding can be linked with distinct regulatory roles (Zhou et al., 2011).

Rotations of F1-ATPase occurs reversibly in discrete 120° steps by precisely controlling both the external torque and the chemical potential of ATP hydrolysis. Toyabe et al. (2011) found that the maximal work performed by F1-ATPase per 120° step is nearly equal to the thermodynamic maximal work that can be extracted from a single ATP hydrolysis event under a broad range of conditions. Their results support a nearly 100% free-energy transduction efficiency and a tight mechanochemical coupling.

The ability of c-rings to rotate within the F(o) complex derives from the interplay between the ion-binding sites and their nonhomogenous microenvironment (Pogoryelov et al., 2010). Pogoryelov et al. (2010) demonstrated how the thermodynamic stability of the so-called proton-locked state is maximized by the lipid membrane. By contrast, a hydrophilic environment at the a-subunit-c-ring interface appears to unlock the binding-site conformation and promotes proton exchange with the surrounding solution. Rotation thus occurs as c-subunits stochastically alternate between these environments, directionally biased by the electrochemical transmembrane gradient. Intrinsic features of the annular arrangement of c subunits, the c-ring, provides the core of the membrane-embedded FO domain. The c-ring constitution is linked to the number of ions, H+ or Na+, channeled across the membrane during the dissipation of the transmembrane electrochemical gradient, which in turn determines the species-specific bioenergetic cost of ATP, the 'molecular currency unit' of energy transfer (Nesci et al. 2016).

Allegretti et al. 2015 reported the structure of a native, active mitochondrial ATP synthase dimer, determined by single- particle electron cryomicroscopy at 6.2 Å resolution. The structure showed four long, horizontal membrane-intrinsic α-helices in the a-subunit, arranged in two hairpins at an angle of approximately 70 degrees relative to the c-ring helices. It had been proposed that a strictly conserved membrane-embedded arginine in the a-subunit couples proton translocation to c-ring rotation. A fit of the conserved carboxy-terminal a-subunit sequence places the conserved arginine next to a proton-binding c-subunit glutamate. The map shows a slanting solvent-accessible channel that extends from the mitochondrial matrix to the conserved arginine. Another hydrophilic cavity on the lumenal membrane surface defines a direct route for the protons to an essential histidine-glutamate pair. The results explain how ATP production is coupled to proton translocation (Allegretti et al. 2015).

The molecular structure of the transmembrane domain of ATP synthases is responsible for inner mitochondrial membrane bending. According to a hypothesized mechanism, ATP synthase dissociation from dimers to monomers, triggered by Ca2+ binding to F1, allows mitochondrial permeability transition pore (mPTP) formation at the interface between the detached monomers (Nesci 2018). However, although removal of either ATP synthase or ANT (adenine nucleotide translocase) eliminates the Ca2+-induced mPTP, elimination of the ATP synthase c subunit does not prevent the adenine nucleotide translocase (ANT)-dependent mitochondrial permeability transition (mPTP) (Neginskaya et al. 2023). This suggests that mPTP formation relies on the interaction between constituents of the ATP synthase and ANT protein complexes. The cells in which these experiments were conducted had a vestigial ATP synthase complex with assembled F1 and peripheral stalk domains. These cells could still undergo mPTP activation, which could be blocked by the ANT inhibitor, bongkrekic acid. These results suggest that ANT can form the pore independently of the c-subunit but still requires the presence of other components of ATP synthase (Neginskaya et al. 2023).

Bedaquiline (BDQ, trade name Sirturo) for the treatment of multidrug-resistant tuberculosis disease, targets the membrane-bound F1Fo-ATP synthase and is a respiratory 'uncoupler', disrupting transmembrane electrochemical gradients, in addition to binding to enzyme targets. Hards and Cook 2018 summarized the role of bioenergetic systems in mycobacterial persistence and discuss the multi-targeting nature of uncouplers and the place these molecules may have in future drug development.

An arginine residue (Arg-735) in transmembrane helix 7 (TM7) of subunit a of the yeast ATPase is known to be essential for proton translocation. Arginine residues are usually assumed to 'snorkel' toward the protein surface when exposed to a hydrophobic environment. However, Hohlweg et al. 2018 obtained evidence for the formation of a transient, membrane-embedded cation-π interaction in TM7 between Arg-735 and two highly conserved nearby aromatic residues, Tyr-733 and Trp-737. They proposed a mechanism by which the transient, membrane-embedded cation-π complex provides the necessary energy to keep the charged side chain of Arg-735 within the hydrophobic membrane. Such cation-π interactions may define a general mechanism to retain charged amino acids in a hydrophobic membrane environment (Hohlweg et al. 2018).

The strictly anaerobic rumen bacterium Pseudobutyrivibrio ruminis possesses 2 ATP synthases and 2 distinct respiratory enzymes, the ferredoxin oxidoreductase (Rnf complex, TC# 3.D.6) and the energy-converting hydrogenase (Ech complex, TC# 3.D.1.4.2) (Schoelmerich et al. 2020). In silico analyses revealed that one ATP synthase is H+-dependent, and the other is Na+-dependent. Growth of P. ruminis was greatly stimulated by Na+, and a 2-component ion circuit for H+ bioenergetics and a second 2-component ion circuit for Na+ bioenergetics was demonstrated. These 2 circuits are prevalent in a number of other strictly anaerobic microorganisms (Schoelmerich et al. 2020).

The mitochondrial F1-F0-ATPase in the presence of Mg2+ can both synthesize ATP and hydrolyze ATP to pump H+. Mg2+ can be replaced by Ca2+ , but only to sustain ATP hydrolysis, not ATP synthesis. When Ca2+ inserts into F1, the torque generation built by the chemomechanical coupling between F1 and the rotating central stalk is unable to drive the transmembrane H+ flux within F0. The structural F1-F0-ATPase distortion driven by ATP hydrolysis, sustained by Ca2+, is consistent with the permeability transition pore signal propagation pathway. Ca2+-activated F1-F0-ATPase, by forming the pore, may contribute to dissipation of the transmembrane H+ gradient created by the same enzyme complex (Nesci and Pagliarani 2020).

The V-type ATPase from citrus fruit has been solved in two rotational states (Tan et al. 2022). The structure defines the ATP:H+ ratio of the enzyme, demonstrating that it can establish a maximum ΔpH of approximately 3, which is insufficient to maintain the low pH observed in the vacuoles of juice sac cells in lemons and other citrus fruit. Compared with yeast and mammalian enzymes, the membrane region of the plant V-ATPase lacks subunit f and possesses an unusual configuration of transmembrane alpha helices. Subunit H, which inhibits ATP hydrolysis in the isolated catalytic region of the V-ATPase, adopts two different conformations in the intact complex, hinting at a role in modulating activity in the intact enzyme (Tan et al. 2022).

The generalized transport reaction for F-type, V-type and A-type ATPases is:

nH+ (in) [or nNa+ (in)] + ATP nH+ (out) [or nNa+ (out)] + ADP + Pi